EC 3.4.21.B27: proprotein convertase 7 (BRENDA) (part 1 of 2)
Reaction: cleaves proteins typically at sites marked by the consensus Arg-Xaa-(Lys/Arg)-Arg sequence
Class: Hydrolases > Acting on peptide bonds (peptidases) > Serine endopeptidases
Synonyms: LPC, lymphoma PC, PC-7, PC7, PC7A, PC7B, PCSK7, proprotein convertase 7, proprotein convertase PCSK7, proprotein convertase subtilisin/kexin type 7, rPC7, S08.077, SPC7, subtilisin-like proprotein convertase 7

Protein:
- Mammalia, Homo sapiens, Rattus norvegicus, Gallus gallus, Mus musculus, Xenopus laevis [Nakayama 1997, Basak 1999, Basak 2001, Bhattacharjya 2000, Munzer 1997, Zhong 1999, Basak 1997, Cammisotto 2006, Seidah 2004, Page 2007, Fugere 2007, Padua 2008, Jarvinen 2010, Nelsen 2009, Rousselet 2011a, Rousselet 2011b, Leonhardt 2010]
- F1R440 (gene pcsk7); Danio rerio [Turpeinen 2013]
- PCSK7 (Q16549); Homo sapiens [Guillemot 2013, Schwienbacher 2013, Ginefra 2018, Pelucchi 2016]
- PCSK7 (Q16549) (precursor); Homo sapiens [Freyer 2007]
- Pcsk7 (Q61139); Mus musculus [Ginefra 2018, Bessonnard 2015]
- Pcsk7 (Q62849); Rattus norvegicus [Declercq 2017]
- Q63793; Rattus norvegicus [Tsuji 1994]
- SPC7 (E1U2Y7) (gene SPC7); Xenopus laevis [Senturker 2012]

Natural substrates and products:
- hemojuvelin is not directly cleaved by the enzyme despite the presence of a RNRR motif. No activity on hepcidin; Homo sapiens [Schwienbacher 2013]
- soluble proprotein convertase PC7 cannot process wild type epidermal growth factor precursor; Mus musculus, Homo sapiens [Rousselet 2011b]
- the enzyme indirectly induces the processing of membrane-bound and soluble epidermal growth factor precursor into an about 115 kDa transmembrane form (EGF-115) at the VHPR290 motif. The production of EGF-115 is most probably achieved via the activation by PC7 of a latent serine and/or cysteine protease(s); Mus musculus, Homo sapiens [Rousselet 2011b]
- human transferrin receptor 1 + H2O -> ? (cleavage at an atypical site KTECER-/-LA); Homo sapiens [Schwienbacher 2013]
- human transferrin receptor 1 + H2O -> ? (cleavage at an atypical site KTECER-/-LA, in which the P1 Arg100 and P6 Lys95 are critical,.cleavage at Arg100); Homo sapiens [Guillemot 2013]
- preprohepcidin + H2O -> ? (key role of the convertases furin, PACE4, PC5 and/or PC7 in the generation and secretion of active hepcidin); Mus musculus [Padua 2008]

Substrates and products:
- general recognition sequence of either Arg/Lys-Arg- or Arg/Lys-(Xaa)n-Arg-; Rattus norvegicus [Seidah 2004]
- no activity with hepcidin; Homo sapiens [Guillemot 2013]
- no cleavage of HIV-1 gp120 into gp77 + gp53; Homo sapiens [Seidah 2004]
- the PC7 precursor protein undergoes efficient autocatalytic activation in both oocytes and embryos. PC7 requires a P2 basic residue to cleave a substrate; Xenopus laevis [Nelsen 2009]
- 2-aminobenzoyl-GGRRTRREAI-(3-nitro)-Tyr-A + H2O -> ? (fluorogenic substrate encompassing the processing site of envelope glycoproteins of ebola virus); Rattus norvegicus [Basak 2001]
- 2-aminobenzoyl-RNTPRERKKRGL-(3-nitro)-Tyr-A + H2O -> ?; Rattus norvegicus [Basak 2001]
- 2-aminobenzoyl-RNTPRERRRKKRGL-(3-nitro)-Tyr-A + H2O -> ? (fluorogenic substrate encompassing the processing site of envelope glycoproteins of Hong Kong virus); Rattus norvegicus [Basak 2001]
- 2-aminobenzoyl-RNTPRKKRGL-(3-nitro)-Tyr-A + H2O -> ?; Rattus norvegicus [Basak 2001]
- 2-aminobenzoyl-RNTPRRRKKRGL-(3-nitro)-Tyr-A + H2O -> ?; Rattus norvegicus [Basak 2001]
- 2-aminobenzoyl-SKKRKRRFLG-(3-nitro)-Tyr-A + H2O -> ? (fluorogenic substrate encompassing the processing site of envelope glycoproteins of respiratory syncytial virus); Rattus norvegicus [Basak 2001]
- HIV-1 gp160 + H2O -> HIV1 gp120 + gp41; Homo sapiens [Seidah 2004]
- human immunodeficiency virus envelope glycoprotein pg160 + H2O -> ?; Rattus norvegicus [Zhong 1999]
- human transferrin receptor 1 + H2O -> ? (cleavage at an atypical site KTECER-/-LA, in which the P1 Arg100 and P6 Lys95 are critical, cleavage at Arg100. Identification of the KTECER100;LA cleavage site by site-directed mutagenesis using substrate mutants, overview); Homo sapiens [Guillemot 2013]
- KEKR-4-methylcoumarin 7-amide + H2O -> KEKR + 7-amino-4-methylcoumarin (weak substrate); Rattus norvegicus [Munzer 1997]
- L-pyroglutamyl-Arg-Thr-Lys-Arg-4-methylcoumarin 7-amide + H2O -> L-pyroglutamyl-Arg-Thr-Lys-Arg + 7-amino-4-methylcoumarin; Homo sapiens [Basak 1999]
- Lys-Ser-Val-Lys-Lys-Arg-Ser-Val-Ser-Glu-Ile-Gln-Leu + H2O -> Lys-Ser-Val-Lys-Lys-Arg + Ser-Val-Ser-Glu-Ile-Gln-Leu; Homo sapiens [Seidah 2004]
- membrane-bound leptin receptor + H2O -> soluble leptin receptor; Rattus norvegicus [Cammisotto 2006]
- Notch 1 + H2O -> ? (PC7 complements furin (EC 3.4.21.75) in cleaving Notch1 independently of PLC motif-mediated trans-Golgi network access); Homo sapiens [Ginefra 2018]
- pERTKR-4-methylcoumarin 7-amide + H2O -> pERTKR + 7-amino-4-methylcoumarin; Rattus norvegicus [Bhattacharjya 2000, Munzer 1997, Zhong 1999]
- pGlu-Arg-Thr-Lys-Arg-4-methylcoumarin 7-amide + H2O -> pGlu-Arg-Thr-Lys-Arg + 7-amino-4-methylcoumarin; Rattus norvegicus [Basak 1997]
- preprohepcidin + H2O -> ? (key role of the convertases furin, PACE4, PC5 and/or PC7 in the generation and secretion of active hepcidin. PC7 processes this peptide at the cleavage site of preprohepcidin PMFQRRRRR-/-, resulting in a major 1305 Da N-terminal product. Two minor products with masses of 149 Da and 993 Da are also detected which correspond to the loss of one (PMFQRRRR) or two (PMFQRRR) C-terminal Arg, respectively); Mus musculus [Padua 2008]
- pro-bone morphogenetic protein 4 + H2O -> bone morphogenetic protein 4 + ? (PC7, or a convertase with similar substrate specificity, functions to selectively cleave the S1 site of pro-BMP4 in a developmentally regulated fashion); Xenopus laevis [Nelsen 2009]
- pro-parathyroid hormone tridecapeptide + H2O -> ?; Rattus norvegicus [Munzer 1997]
- pro-PC4 heptadecapeptide + H2O -> ?; Rattus norvegicus [Munzer 1997]
- proactivin A + H2O -> activin A + ?; Homo sapiens [Ginefra 2018]
- proneuroendocrine protein 7B2 + H2O -> neuroendocrine protein 7B2; Homo sapiens [Seidah 2004]
- pyro-ERTKR-7-amido-4-methylcoumarin + H2O -> pyro-ERTKR + 7-amino-4-methylcoumarin; Homo sapiens [Fugere 2007]
- RFAR-4-methylcoumarin 7-amide + H2O -> RFAR + 7-amino-4-methylcoumarin (weak substrate); Rattus norvegicus [Munzer 1997]
- RKKR-4-methylcoumarin 7-amide + H2O -> RKKR + 7-amino-4-methylcoumarin; Rattus norvegicus [Munzer 1997]
- RSKR-4-methylcoumarin 7-amide + H2O -> RSKR + 7-amino-4-methylcoumarin; Rattus norvegicus [Munzer 1997]
- RSKR-4-methylcoumarin 7-amide + H2O -> RSKR + 7-amino-4-methylcoumarin (weak substrate); Rattus norvegicus [Munzer 1997]
- RVRR-4-methylcoumarin 7-amide + H2O -> RVRR + 7-amino-4-methylcoumarin (weak substrate); Rattus norvegicus [Munzer 1997]
- Tyr-Glu-Thr-Leu-Arg-Arg-Arg-Val-Lys-Arg-Ser-Leu-Val-Val-Pro-Thr-Asp + H2O -> Tyr-Glu-Thr-Leu-Arg-Arg-Arg-Val-Lys-Arg + Ser-Leu-Val-Val-Pro-Thr-Asp; Rattus norvegicus [Seidah 2004]
- YEKERSKR-4-methylcoumarin 7-amide + H2O -> YEKERSKR + 7-amino-4-methylcoumarin; Rattus norvegicus [Munzer 1997]

Metals and ions:
- Ca2+; Rattus norvegicus [Seidah 2004]
- Ca2+ (dependent, optimal concentration: 1 mM); Rattus norvegicus [Munzer 1997]
- Ca2+ (required); Homo sapiens [Ginefra 2018]

Activators (+):
- furin; Rattus norvegicus [Cammisotto 2006]

Inhibitors (-):
- no or poor inhibition by decanoyl-RVKR-chloromethylketone; Homo sapiens [Ginefra 2018]
- the enzyme displays resistance to alpha1-PDX; Xenopus laevis [Nelsen 2009]
- 14-dehydroandrographolide 3,19-O-disuccinoyl monoester; Homo sapiens [Basak 1999]
- 14-dehydroandrographolide succinoyl monoester; Homo sapiens [Basak 1999]
- 14-dehydroandrographolide succinoyl monoester (syn: SEA, 0.25 mM); Rattus norvegicus [Basak 2001]
- alpha1-PDX; Homo sapiens [Seidah 2004]
- andrographolide 3alpha,14alpha,19-O-trisuccinate; Homo sapiens [Basak 1999]
- andrographolide 3alpha,14beta,19-O-trisuccinate; Homo sapiens [Basak 1999]
- CuSO4 (97% inhibition at 1 mM); Rattus norvegicus [Munzer 1997]
- D-Arg-Arg-Arg-Arg-Arg-Arg; Homo sapiens [Fugere 2007]
- D-Arg-Arg-Arg-Arg-Arg-Arg-Arg-Arg-Arg; Homo sapiens [Fugere 2007]
- decanoyl-RVKR-chloromethylketone; Homo sapiens [Guillemot 2013]
- EAVLAKHEAVRWHSEQRLLKRAKR (C-terminal region of the PC7 prosegment, strong inhibition, competitive); Rattus norvegicus [Bhattacharjya 2000]
- EDTA (95% inhibition at 10 mM); Rattus norvegicus [Munzer 1997]
- histatin-3 (competitive, reversible, strong inhibitor); Rattus norvegicus [Basak 1997]
- histatin-5; Rattus norvegicus [Basak 1997]
- L-Arg-Arg-Arg-Arg; Homo sapiens [Fugere 2007]
- L-Arg-Arg-Arg-Arg-Arg; Homo sapiens [Fugere 2007]
- L-Arg-Arg-Arg-Arg-Arg-Arg; Homo sapiens [Fugere 2007]
- L-Arg-Arg-Arg-Arg-Arg-Arg-Arg; Homo sapiens [Fugere 2007]
- L-Arg-Arg-Arg-Arg-Arg-Arg-Arg-Arg; Homo sapiens [Fugere 2007]
- L-Arg-Arg-Arg-Arg-Arg-Arg-Arg-Arg-Arg; Homo sapiens [Fugere 2007]
- monopyridinium andrographolide 3alpha,14alpha/beta,19-O-trisuccinate; Homo sapiens [Basak 1999]
- N-terminal pro-segment of PC7 (inhibits its parent enzyme, 50% inhibition at 0.0000004 mM); Rattus norvegicus [Zhong 1999]
- neoandrographolide (syn: 14-deoxyandrographiside, weak inhibitor, 50% inhibition between 0.5 mM and 2 mM); Homo sapiens [Basak 1999]
- ZnSO4 (94% inhibition at 1 mM); Rattus norvegicus [Munzer 1997]

Ki:
- 0.000007 mM for EAVLAKHEAVRWHSEQRLLKRAKR (pH 7); Rattus norvegicus [Bhattacharjya 2000]
- 0.000081 mM for D-Arg-Arg-Arg-Arg-Arg-Arg-Arg-Arg-Arg (in 20 mM Bis-Tris, pH 6.5, 1 mM CaCl2, at 37°C); Homo sapiens [Fugere 2007]
- 0.00012 mM for L-Arg-Arg-Arg-Arg-Arg-Arg-Arg-Arg-Arg (in 20 mM Bis-Tris, pH 6.5, 1 mM CaCl2, at 37°C); Homo sapiens [Fugere 2007]
- 0.0002 mM for L-Arg-Arg-Arg-Arg-Arg-Arg-Arg-Arg (in 20 mM Bis-Tris, pH 6.5, 1 mM CaCl2, at 37°C); Homo sapiens [Fugere 2007]
- 0.000312 mM for L-Arg-Arg-Arg-Arg-Arg-Arg-Arg (in 20 mM Bis-Tris, pH 6.5, 1 mM CaCl2, at 37°C); Homo sapiens [Fugere 2007]
- 0.00105 mM for L-Arg-Arg-Arg-Arg-Arg-Arg (in 20 mM Bis-Tris, pH 6.5, 1 mM CaCl2, at 37°C); Homo sapiens [Fugere 2007]
- 0.0011 mM for L-Arg-Arg-Arg-Arg-Arg (in 20 mM Bis-Tris, pH 6.5, 1 mM CaCl2, at 37°C); Homo sapiens [Fugere 2007]
- 0.001875 mM for D-Arg-Arg-Arg-Arg-Arg-Arg (in 20 mM Bis-Tris, pH 6.5, 1 mM CaCl2, at 37°C); Homo sapiens [Fugere 2007]
- 0.0024 mM for histatin-3 (pH 6.5); Rattus norvegicus [Basak 1997]
- 0.006 mM for L-Arg-Arg-Arg-Arg (in 20 mM Bis-Tris, pH 6.5, 1 mM CaCl2, at 37°C); Homo sapiens [Fugere 2007]
- 0.0123 mM for histatin-5 (pH 6.5); Rattus norvegicus [Basak 1997]
- 0.026 mM for monopyridinium andrographolide 3alpha,14alpha/beta,19-O-trisuccinate; Homo sapiens [Basak 1999]
- 0.0304 mM for 14-dehydroandrographolide 3,19-O-disuccinoyl monoester; Homo sapiens [Basak 1999]
- 0.036 mM for andrographolide 3alpha,14beta,19-O-trisuccinate; Homo sapiens [Basak 1999]

KM:
- 0.0021 mM for 2-aminobenzoyl-RNTPRERKKRGL-(3-nitro)-Tyr-A (pH 7, 37°C); Rattus norvegicus [Basak 2001]
- 0.0031 mM for 2-aminobenzoyl-GGRRTRREAI-(3-nitro)-Tyr-A (pH 7, 37°C); Rattus norvegicus [Basak 2001]
- 0.0031 mM for 2-aminobenzoyl-SKKRKRRFLG-(3-nitro)-Tyr-A (pH 7, 37°C); Rattus norvegicus [Basak 2001]
- 0.0033 mM for 2-aminobenzoyl-RNTPRRRKKRGL-(3-nitro)-Tyr-A (pH 7, 37°C); Rattus norvegicus [Basak 2001]
- 0.0042 mM for 2-aminobenzoyl-RNTPRKKRGL-(3-nitro)-Tyr-A (pH 7, 37°C); Rattus norvegicus [Basak 2001]
- 0.0051 mM for 2-aminobenzoyl-RNTPRERRRKKRGL-(3-nitro)-Tyr-A (pH 7, 37°C); Rattus norvegicus [Basak 2001]
- 0.164 mM for pERTKR-4-methylcoumarin 7-amide (pH 6.5); Rattus norvegicus [Munzer 1997]

Function:
- a PLC motif in the cytosolic tail of PC7 is dispensable for endosomal activity, but it is specifically required for trans-Golgi network recycling and to rescue proActivin-A cleavage in furin-depleted B16-F1 melanoma cells; Homo sapiens [Ginefra 2018]
- homology structure modeling, overview; Danio rerio [Turpeinen 2013]
- evolution (four of nine conserved proprotein convertases (PCs), including furin, Pace4, PC5A/B, and PC7, cleave substrates after the minimal dibasic recognition motif (K/R)-(X)n-(K/R)Y, where n is 0, 2, 4, or 6 and X can be any amino acid. In 152 PC sequences examined across species, the catalytic sites are 95% identical); Homo sapiens [Ginefra 2018]
- evolution (the enzyme is a member of the subtilisin/kexin family of pro-protein convertases); Xenopus laevis [Senturker 2012]
- malfunction (an enzyme PC7 chimera, in which the transmembrane domain and the cytosolic tail are replaced by that of the convertase furin, loses its ability to cleave the transferrin receptor); Homo sapiens [Guillemot 2013]
- malfunction (cells silenced for proprotein convertase 7 have substantially reduced MHC class I surface levels caused by high instability and significantly delayed surface accumulation of these molecules); Homo sapiens [Leonhardt 2010]
- malfunction (enzyme loss of function suppresses markers for anterior patterning of neural tissues and early eye development); Xenopus laevis [Senturker 2012]
- malfunction (inhibiting the enzyme in zebrafish results in various developmental defects and dysregulation of gene expressions, phenotypes, overview); Danio rerio [Turpeinen 2013]
- malfunction (the PLC motif in the cytosolic tail of proprotein convertase 7 (PC7) is dispensable for endosomal activity, but is specifically required for trans-Golgi network (TGN) recycling and to rescue proactivin-A cleavage in furin-depleted B16-F1 melanoma cells. In sharp contrast, PC7 complements furin in cleaving Notch1 independently of PLC-mediated TGN access); Homo sapiens [Ginefra 2018]
- metabolism (all proprotein convertase (PC) activity detected in the trans-Golgi network/endosomal system of B16-F1 cells is mediated by furin, but not by endogenous PC7. Enzyme PC7 can rescue proActivin-A cleavage in furin-depleted B16-F1 melanoma cells); Homo sapiens [Ginefra 2018]
- metabolism (when iron is limiting, human transferrin receptor TfR1 levels increase at least in part by way of the down-regulation of PC7 enzyme expression); Homo sapiens [Guillemot 2013]
- physiological function (CRISPR editing reveals that both furin and PC7 are functional in B16-F1 cells and able to substitute for each other during Notch1 and ADAM10 precursor processing); Homo sapiens [Ginefra 2018]
- physiological function (morula compaction and inner cell mass formation depend on PC7 and the related proteases Furin and Pace4. These proteases jointly regulate cell-cell adhesion mediated by E-cadherin processing during blastocyst formation); Mus musculus [Bessonnard 2015]
- physiological function (proprotein convertase 7 is required for normal MHC class I surface levels in the context of a defective peptide-loading complex); Homo sapiens [Leonhardt 2010]
- physiological function (proprotein convertase PC7 enhances the activation of the epidermal growth factor receptor pathway through processing of the epidermal growth factor precursor); Mus musculus, Homo sapiens [Rousselet 2011b]
- physiological function (the enzyme cleaves many pro-proteins to release their active proteins, including members of the bone morphogenetic protein (BMP) family of signaling molecules. The enzyme is required during embryonic development of eyes and brain, overview); Xenopus laevis [Senturker 2012]
- physiological function (the enzyme is essential for zebrafish development and regulates the expression and proteolytic cleavage of transforming growth factor beta1a); Danio rerio [Turpeinen 2013]
- physiological function (the enzyme is involved in the regulation of systemic iron homeostasis via shedding of human transferrin receptor 1, TfR1, as its unique mechanism. Shedding of hTfR1 by the enzyme requires endocytosis into acidic clathrin-coated vesicles, enzyme transmembrane domain and cytosolic tail are critical for hTfR1 shedding in the endosomes); Homo sapiens [Guillemot 2013]
- physiological function (the enzyme is involved in the regulation of systemic iron homeostasis via shedding of soluble human transferrin receptor 1, TfR1, as its unique mechanism. But the enzyme is not involved in hepcidin regulation by influencing solube hemojuvelin level); Homo sapiens [Schwienbacher 2013]

Expression:
- down-regulated (PC7 expression levels in the visual cortex are sharply reduced at postnatal week 5 compared to postnatal week 3); Mus musculus [Jarvinen 2010]
- down-regulated (depletion of iron in the medium of hepatoma cell lines incubated with the iron chelator desferrioxamine results in the enzyme downregulation); Homo sapiens [Guillemot 2013]
- up-regulated (high mRNA levels of PC7 in the visual cortex are seen at postnatal week 1); Mus musculus [Jarvinen 2010]

Localisation:
- complementary subcellular distribution of bioactive furin and proprotein convertase PC7. Furin activity in endosomes is 10fold less inhibited by decanoyl-RVKR-chloromethylketone and enriched over 3fold in endosomes compared to the trans-Golgi network. Development of targeted compartment-specific biosensors. Endogenous PC7, which resists the inhibitor, is active in distinct vesicles. Overexpressed PC7 cleaves trans-Golgi network/endosomal CLIP v.4 variants; Homo sapiens [Ginefra 2018]
- cell surface (only overexpressed PC7 activity reaches the cell surface, endosomes, and the trans-Golgi network); Mus musculus [Ginefra 2018]
- endoplasmic reticulum; Rattus norvegicus [Munzer 1997]
- endoplasmic reticulum (autocatalytic proenzyme processing); Homo sapiens, Rattus norvegicus [Seidah 2004]
- endoplasmic reticulum (proenzyme); Homo sapiens, Rattus norvegicus [Rousselet 2011a]
- endosome; Homo sapiens [Guillemot 2013]
- endosome (only overexpressed PC7 activity reaches the cell surface, endosomes, and the trans-Golgi network); Mus musculus [Ginefra 2018]
- Golgi apparatus (trans-Golgi network); Mammalia [Nakayama 1997]
- membrane; Mammalia, Xenopus laevis, Mus musculus, Homo sapiens [Nakayama 1997, Nelsen 2009, Rousselet 2011b, Leonhardt 2010]
- membrane (a transmembrane protein); Homo sapiens [Guillemot 2013]
- membrane (active enzyme, proprotein convertase reaches the cell surface by a non-conventional secretory pathway through a brefeldin A- and COPII-coated vesicles independent way); Homo sapiens, Rattus norvegicus [Rousselet 2011a]
- membrane (mature enzyme); Rattus norvegicus [Munzer 1997]
- membrane (proenzyme); Homo sapiens, Rattus norvegicus [Seidah 2004]
- plasma membrane; Homo sapiens [Ginefra 2018]
- plasma membrane (the enzyme is concentrated in the trans-Golgi network but it shuttles between the plasma membrane and the trans-Golgi network depending on sequences in the cytoplasmic tail. A short region containing a three amino acids motif, P724-L725-C726, is essential and sufficient for internalization of PC7 but not for trans-Golgi network localization, which requires the additional presence of the juxtamembrane region. Endosome to trans-Golgi network transport of proprotein convertase 7 is mediated by a cluster of basic amino acids and palmitoylated cysteinesA motif); Rattus norvegicus [Declercq 2017]
- soluble (truncated enzyme); Rattus norvegicus [Munzer 1997]
- trans-Golgi network; Homo sapiens [Ginefra 2018]
- trans-Golgi network (only overexpressed PC7 activity reaches the cell surface, endosomes, and the trans-Golgi network. A PLC motif in the cytosolic tail of the enzyme is dispensable for endosomal activity, but it is specifically required for trans-Golgi network recycling); Mus musculus [Ginefra 2018]
- trans-Golgi network (the enzyme is concentrated in the trans-Golgi network but it shuttles between the plasma membrane and the trans-Golgi network depending on sequences in the cytoplasmic tail. A short region containing a three amino acids motif, P724-L725-C726, is essential and sufficient for internalization of PC7 but not for trans-Golgi network localization, which requires the additional presence of the juxtamembrane region); Rattus norvegicus [Declercq 2017]

Source tissue:
- enzyme is expressed in a broad range of tissues and cell lines; Mammalia [Nakayama 1997]
- no mRNA transcripts in liver, kidney, heart and spleen; Rattus norvegicus [Tsuji 1994]
- present in Chief cell granules but not in endocrine cells; Rattus norvegicus [Cammisotto 2006]
- the enzyme is ubiquitously expressed and evident already during the early development, enzyme expression during the first week of fish development and in several tissues, overview; Danio rerio [Turpeinen 2013]
- B16-F1 cell; Homo sapiens, Mus musculus [Ginefra 2018]
- blood plasma (correlation between plasma levels of the soluble human transferrin receptor 1 and the PCSK7 gene); Homo sapiens [Schwienbacher 2013]
- brain; Rattus norvegicus, Mus musculus, Xenopus laevis [Tsuji 1994, Seidah 2004, Jarvinen 2010, Senturker 2012]
- embryo; Xenopus laevis [Nelsen 2009]
- embryo (expression of gene SPC7 mRNA in Xenopus laevis embryos at different developmental stages by real-time PCR expression analysis, overview); Xenopus laevis [Senturker 2012]
- endometrial gland; Homo sapiens [Freyer 2007]
- endometrial stromal cell; Homo sapiens [Freyer 2007]
- endometrium; Homo sapiens [Freyer 2007]
- eye; Xenopus laevis [Senturker 2012]
- gastric mucosa; Rattus norvegicus [Cammisotto 2006]
- hepatocyte (primary); Homo sapiens [Guillemot 2013]
- hepatoma cell; Homo sapiens [Guillemot 2013]
- HOSE cell (expression is restricted to non-cancerous HOSE cell lines); Homo sapiens [Page 2007]
- kidney; Mus musculus [Rousselet 2011b]
- lacrimal gland; Mus musculus [Rousselet 2011b]
- larva; Danio rerio [Turpeinen 2013]
- liver; Mus musculus [Padua 2008]
- lymphoblastoid cell line (T2); Homo sapiens [Leonhardt 2010]
- lymphocyte (T-lymphocyte including CD4+ cells); Homo sapiens [Seidah 2004]
- melanoma cell; Homo sapiens, Mus musculus [Ginefra 2018]
- neuron; Rattus norvegicus [Seidah 2004]
- NRK cell; Rattus norvegicus [Declercq 2017]
- oocyte (the cleaved form of PC7 is present in both embryos and oocytes, PC7-like activity is not detected in oocytes); Xenopus laevis [Nelsen 2009]
- ovary; Homo sapiens [Page 2007]
- pituitary gland; Rattus norvegicus [Tsuji 1994]
- spleen; Mus musculus [Seidah 2004]
- spleen (expressed more in the white pulp than in the red pulp); Rattus norvegicus [Seidah 2004]
- stomach; Mus musculus [Padua 2008]
- thymus; Mus musculus, Rattus norvegicus [Seidah 2004]
- visual cortex; Mus musculus [Jarvinen 2010]

Post-translational modification:
- glycoprotein (mature proprotein convertase 7 is partially sulfated, Cys699 and Cys704 are palmitoylated at its cytosolic tail. The enzyme also undergoes N-glycosylation); Homo sapiens, Rattus norvegicus [Rousselet 2011a]
- glycoprotein (zymogen is N-glycosylated); Rattus norvegicus [Munzer 1997]
- lipoprotein (the enzyme has palmitoylated cysteines, Cys699 and Cys704 within its C-terminus, these posttranslational modifications are not required for transferrin receptor 1 shedding); Homo sapiens [Guillemot 2013]
- proteolytic modification (after autocleavage, proprotein convertases (PCs) exit the endoplasmatic reticulum. They remain bound to their inhibitory cleaved prosegments in latent form until arrival at the cell surface or, in the case of furin, in acidic endosomes, probably to avoid precocious activation or degradation of their substrates. Activated furin can then recycle from endosomes to the trans-Golgi network by binding to specific adaptors in the cytosol); Homo sapiens [Ginefra 2018]
- proteolytic modification (propeptide is autocatalytically removed during maturation); Mammalia [Nakayama 1997]
- proteolytic modification (zymogen is processed to mature enzyme in the endoplasmic reticulum); Rattus norvegicus [Munzer 1997]
- side-chain modification (Cys699 and Cys704 are palmitoylated); Homo sapiens [Rousselet 2011b]

Variants:
- generation of a frameshift fsL506P enzyme mutant. Construction of an enzyme PC7 chimera, in which the transmembrane domain and the cytosolic tail are replaced by that of the convertase furin, the mutant loses its ability to cleave the transferrin receptor. Identification of the KTECER100;LA cleavage site by site-directed mutagenesis; Homo sapiens [Guillemot 2013]
- knockout mice, significant change in the architecture of the thymus and spleen; Mus musculus [Seidah 2004]
- proprotein convertase PC7 can rescue proActivin-A cleavage in furin-depleted B16-F1 melanoma cells; Homo sapiens [Ginefra 2018]
- C699A (site-directed mutagenesis, the mutant activity with substrate transferrin receptor 1 is unaltered compared to the wild-type enzyme); Homo sapiens [Guillemot 2013]
- C704A (site-directed mutagenesis, the mutant activity with substrate transferrin receptor 1 is unaltered compared to the wild-type enzyme); Homo sapiens [Guillemot 2013]
- D188G (site-directed mutagenesis, the autocatalytic processing of the PC7 zymogen is severely impaired leading to accumulation of the inactive pro-enzyme); Homo sapiens [Guillemot 2013]
- R316C (site-directed mutagenesis, the autocatalytic processing of the PC7 zymogen is severely impaired leading to accumulation of the inactive pro-enzyme); Homo sapiens [Guillemot 2013]

References:
[Tsuji 1994] Tsuji, A.; Hine, C.; Mori, K.; Tamai, Y.; Higashine, K.; Nagamune, H.; Matsuda, Y. A novel member, PC7, of the mammalian kexin-like protease family: homology to PACE4A, its brain-specific expression and identification of isoforms (1994), Biochem. Biophys. Res. Commun., 202, 1452-1459.
[Nakayama 1997] Nakayama, K. Furin: a mammalian subtilisin/Kex2p-like endoprotease involved in processing of a wide variety of precursor proteins (1997), Biochem. J., 327, 625-635.
[Basak 1999] Basak, A.; Cooper, S.; Roberge, A.G.; Banik, U.K.; Chretien, M.; Seidah, N.G. Inhibition of proprotein convertases-1, -7 and furin by diterpines of Andrographis paniculata and their succinoyl esters (1999), Biochem. J., 338, 107-113.
[Basak 2001] Basak, A.; Zhong, M.; Munzer, J.S.; Chretien, M.; Seidah, N.G. Implication of the proprotein convertases furin, PC5 and PC7 in the cleavage of surface glycoproteins of Hong Kong, Ebola and respiratory syncytial viruses: a comparative analysis with fluorogenic peptides (2001), Biochem. J., 353, 537-545.
[Bhattacharjya 2000] Bhattacharjya, S.; Xu, P.; Zhong, M.; Chretien, M.; Seidah, N.G.; Ni, F. Inhibitory activity and structural characterization of a C-terminal peptide fragment derived from the prosegment of the proprotein convertase PC7 (2000), Biochemistry, 39, 2868-2877.
[Munzer 1997] Munzer, J.S.; Basak, A.; Zhong, M.; Mamarbachi, A.; Hamelin, J.; Savaria, D.; Lazure, C.; Hendy, G.N.; Benjannet, S.; Chretien, M.; Seidah, N.G. In vitro characterization of the novel proprotein convertase PC7 (1997), J. Biol. Chem., 272, 19672-19681.
[Zhong 1999] Zhong, M.; Munzer, J.S.; Basak, A.; Benjannet, S.; Mowla, S.J.; Decroly, E.; Chretien, M.; Seidah, N.G. The prosegments of furin and PC7 as potent inhibitors of proprotein convertases. In vitro and ex vivo assessment of their efficacy and selectivity (1999), J. Biol. Chem., 274, 33913-33920.
[Basak 1997] Basak, A.; Ernst, B.; Brewer, D.; Seidah, N.G.; Munzer, J.S.; Lazure, C.; Lajoie, G.A. Histidine-rich human salivary peptides are inhibitors of proprotein convertases furin and PC7 but act as substrates for PC1 (1997), J. Pept. Res., 49, 596-603.
[Cammisotto 2006] Cammisotto, P.G.; Gingras, D.; Renaud, C.; Levy, E.; Bendayan, M. Secretion of soluble leptin receptors by exocrine and endocrine cells of the gastric mucosa (2006), Am. J. Physiol. Gastrointest. Liver Physiol., 290, G242-G249.
[Seidah 2004] Seidah, N.G.; Chretien, M. Proprotein convertase 7 (2004), Handbook of Proteolytic Enzymes (Barrett, A. J. , Rawlings, N. D. , Woessner, J. F. , Eds. ) Academic Press, 2, 1877-1880.
[Page 2007] Page, R.E.; Klein-Szanto, A.J.; Litwin, S.; Nicolas, E.; Al-Jumaily, R.; Alexander, P.; Godwin, A.K.; Ross, E.A.; Schilder, R.J.; Bassi, D.E. Increased expression of the pro-protein convertase furin predicts decreased survival in ovarian cancer (2007), Cell. Oncol., 29, 289-299.
[Fugere 2007] Fugere, M.; Appel, J.; Houghten, R.A.; Lindberg, I.; Day, R. Short polybasic peptide sequences are potent inhibitors of PC5/6 and PC7: use of positional scanning-synthetic peptide combinatorial libraries as a tool for the optimization of inhibitory sequences (2007), Mol. Pharmacol., 71, 323-332.
[Freyer 2007] Freyer, C.; Kilpatrick, L.M.; Salamonsen, L.A.; Nie, G. Pro-protein convertases (PCs) other than PC6 are not tightly regulated for implantation in the human endometrium (2007), Reproduction, 133, 1189-1197.
[Padua 2008] Padua, M.B.; Hansen, P.J. Regulation of DNA synthesis and the cell cycle in human prostate cancer cells and lymphocytes by ovine uterine serpin (2008), BMC Cell Biol., 9, 5.
[Jarvinen 2010] Jarvinen, M.; Chinnaswamy, K.; Sturtevant, A.; Hatley, N.; Sucic, J. Effects of age and retinal degeneration on the expression of proprotein convertases in the visual cortex (2010), Brain Res., 1317, 1-12.
[Nelsen 2009] Nelsen, S.M.; Christian, J.L. Site-specific cleavage of BMP4 by furin, PC6, and PC7 (2009), J. Biol. Chem., 284, 27157-27166.
[Rousselet 2011a] Rousselet, E.; Benjannet, S.; Hamelin, J.; Canuel, M.; Seidah, N. The proprotein convertase PC7: Unique zymogen activation and trafficking pathways (2011), J. Biol. Chem., 286, 2728-2738.
[Rousselet 2011b] Rousselet, E.; Benjannet, S.; Marcinkiewicz, E.; Asselin, M.; Lazure, C.; Seidah, N. Proprotein convertase PC7 enhances the activation of the EGF receptor pathway through processing of the EGF precursor (2011), J. Biol. Chem., 286, 9185-9195.
[Leonhardt 2010] Leonhardt, R.; Fiegl, D.; Rufer, E.; Karger, A.; Bettin, B.; Knittler, M. Post-endoplasmic reticulum rescue of unstable MHC class I requires proprotein convertase PC7 (2010), J. Immunol., 184, 2985-2998.
[Guillemot 2013] Guillemot, J.; Canuel, M.; Essalmani, R.; Prat, A.; Seidah, N.G. Implication of the proprotein convertases in iron homeostasis: proprotein convertase 7 sheds human transferrin receptor 1 and furin activates hepcidin (2013), Hepatology, 57, 2514-2524.
[Schwienbacher 2013] Schwienbacher, C.; Serafin, A.; Zanon, A.; Pramstaller, P.; Pichler, I.; Hicks, A. Involvement of proprotein convertase PCSK7 in the regulation of systemic iron homeostasis (2013), Hepatology, 58, 1860-1861.
[Turpeinen 2013] Turpeinen, H.; Oksanen, A.; Kivinen, V.; Kukkurainen, S.; Uusimaeki, A.; Raemet, M.; Parikka, M.; Hytoenen, V.P.; Nykter, M.; Pesu, M. Proprotein convertase subtilisin/kexin type 7 (PCSK7) is essential for the zebrafish development and bioavailability of transforming growth factor beta1a (TGFbeta1a) (2013), J. Biol. Chem., 288, 36610-36623.
[Senturker 2012] Senturker, S.; Thomas, J.T.; Mateshaytis, J.; Moos, M. A homolog of subtilisin-like proprotein convertase 7 is essential to anterior neural development in Xenopus (2012), PLoS ONE, 7, e39380.
[Ginefra 2018] Ginefra, P.; Filippi, B.G.H.; Donovan, P.; Bessonnard, S.; Constam, D.B. Compartment-specific biosensors reveal a complementary subcellular distribution of bioactive furin and PC7 (2018), Cell Rep., 22, 2176-2189 .
[Declercq 2017] Declercq, J.; Ramos-Molina, B.; Sannerud, R.; Brouwers, B.; Pruniau, V.P.E.G.; Meulemans, S.; Plets, E.; Annaert, W.; Creemers, J.W.M. Endosome to trans-Golgi network transport of Proprotein Convertase 7 is mediated by a cluster of basic amino acids and palmitoylated cysteines (2017), Eur. J. Cell Biol., 96, 432-439 .
[Bessonnard 2015] Bessonnard, S.; Mesnard, D.; Constam, D. PC7 and the related proteases Furin and Pace4 regulate E-cadherin function during blastocyst formation (2015), J. Cell Biol., 210, 1185-1197 .
[Pelucchi 2016] Pelucchi, S.; Galimberti, S.; Greni, F.; Rametta, R.; Mariani, R.; Pelloni, I.; Girelli, D.; Busti, F.; Ravasi, G.; Valsecchi, M.G.; Valenti, L.; Piperno, A. Proprotein convertase 7 rs236918 associated with liver fibrosis in Italian patients with HFE-related hemochromatosis (2016), J. Gastroenterol. Hepatol., 31, 1342-1348 .